# two-component system, sensor histidine kinase RegB
KEGG ortholog K15011
Symbol: regB, regS, actS
EC: 2.7.13.3

Pathways
Two-component system (map02020)

Functional classification
KEGG Orthology (KO) > Brite Hierarchies > Protein families: metabolism > Protein kinases
KEGG Orthology (KO) > Brite Hierarchies > Protein families: signaling and cellular processes > Two-component system
Enzymes > 2. Transferases > 2.7  Transferring phosphorus-containing groups > 2.7.13  Protein-histidine kinases > 2.7.13.3  histidine kinase
Protein kinases > Histidine kinases > Other
Two-component system > Other families > RegB-RegA (redox response)

Genes in model organisms
Pseudomonas aeruginosa PAO1: roxS

Cross-references
COG: COG0642
GO: 0000155

References
Abdou E et al. RegA, the regulator of the two-component system RegB/RegA of Brucella suis, is a controller of both oxidative respiration and denitrification required for chronic infection in mice. Infect Immun 81:2053-61 (2013) doi:10.1128/IAI.00063-13
Lindemann A et al. New target genes controlled by the Bradyrhizobium japonicum two-component regulatory system RegSR. J Bacteriol 189:8928-43 (2007) doi:10.1128/JB.01088-07
Emmerich R et al. Evidence for a functional similarity between the two-component regulatory systems RegSR, ActSR, and RegBA (PrrBA) in alpha-Proteobacteria. Arch Microbiol 174:307-13 (2000) doi:10.1007/s002030000207
